KCNC1: pathway-derived functional interactions
Reactome functional interaction network. Organism: Homo sapiens.

- KCNC1 is functionally linked, without direction, to [same complex] KCNAB1, KCNAB2, KCNAB3.